A KEGG ortholog group

## Pathways
Protein processing in endoplasmic reticulum (map04141)

## Functional classification
KEGG Orthology (KO) > Brite Hierarchies > Protein families: genetic information processing > Chaperones and folding catalysts
KEGG Orthology (KO) > Brite Hierarchies > Protein families: genetic information processing > Membrane trafficking
Chaperones and folding catalysts > Other chaperones and cochaperones > BAG
Membrane trafficking > Autophagy > Chaperone mediated autophagy (CMA) > Co-chaperones

Name of this ortholog: BCL2-associated athanogene 1
KEGG ortholog K09555
Symbol: BAG1

## Genes in model organisms
Homo sapiens (human): BAG1
Mus musculus (house mouse): Bag1
Caenorhabditis elegans (nematode): bag-1
Rattus norvegicus (rat): Bag1
Danio rerio (zebrafish): bag1

## References
Schmidt U et al. Role of the hsp70 cochaperone BAG1 in glucocorticoid receptor function and stress-related diseases. Proc Natl Acad Sci U S A 105:E101; author reply E102 (2008) doi:10.1073/pnas.0809354105
Takayama S et al. An evolutionarily conserved family of Hsp70/Hsc70 molecular chaperone regulators. J Biol Chem 274:781-6 (1999) PMID:9873016
